# NEK6

Organism: Rattus norvegicus
Source: iPTMnet
Note: the organism is that of the substrates

Substrates (phosphorylation sites) (1):
- Rps6kb1 (ribosomal protein S6 kinase B1): T412 (UniProt); PMID 11516946
